acetate conversion to acetyl-CoA (MetaCyc pathway; reactions matched in BKMS-react)

- acetate-CoA ligase (EC 6.2.1.1) [Homo sapiens ACSS1, ACSS2, ACSS3, DIP2A; Mus musculus Acss1, Acss2, Acss3, Dip2a; Saccharomyces cerevisiae S288C ACS1, ACS2; Escherichia coli K-12 acs; Arabidopsis thaliana ACS, AAE7; Bacillus subtilis subsp. subtilis str. 168 acsA]; propionate-CoA ligase (EC 6.2.1.17) [Homo sapiens ACSS1, ACSS2, ACSM3, ACSS3; Mus musculus Acss1, Acss2, Acsm3, Acss3; Escherichia coli K-12 prpE]; 3-hydroxypropionyl-CoA synthase (EC 6.2.1.36): ATP + acetate + CoA = AMP + diphosphate + acetyl-CoA
   note: two-step reaction (see R00316+R00236); natural substrates
   ids: KEGG R00235; MetaCyc ACETATE--COA-LIGASE-RXN; SABIO-RK 179; BRENDA BR60
Gene names in square brackets are Swiss-Prot proteins with that EC number.